siroheme amide biosynthesis (MetaCyc pathway; reactions matched in BKMS-react)

1. sirohydrochlorin + L-glutamine + ATP + H2O = L-glutamate + siroamide + ADP + phosphate + H+
   enzyme:  (EC 6.3.5.M1)
   note: natural substrates
   ids: MetaCyc RXN-8212
2. siroamide + Fe2+ = siroheme amide + H+
   enzyme:  (EC 4.99.1.M1)
   note: natural substrates
   ids: MetaCyc RXN-8213
Gene names in square brackets are Swiss-Prot proteins with that EC number.